Pathway figure: ILC2s as central regulators of type 2 immunity at mucosal barriers
Paper: Distinguishing Features of ILC2s During Type 2 Immune Responses. Manuel O. Jakob, et al. Eur J Immunol. 2026 Feb 12;56(2). PMC12902205, F1
Candidate Homo sapiens genes, from OCR of the figure and alias matching: NMU, IL25, VIP, AHR, TSLP, AREG, IL33, VIPR1

Caption: ILC2s as central regulators of type 2 immunity at mucosal barriers. ILC2 activation is regulated by different factors, as exemplified in the intestinal mucosa, one of several mucosal barrier surfaces. The tuft cell‐ILC2 circuit mediated by IL‐25 (depicted on the left) induces IL‐13 secretion, promoting worm resistance and migration of inflammatory ILC2s (iILC2s). On the right, the IL‐33 pathway, which is linked to IL‐5 secretion and eosinophilia, is depicted. While either IL‐25 or IL‐33 may predominate in certain settings, substantial overlap between these pathways is very common, and in many settings, both cytokines are required. The precise mechanisms governing their integration and regulation remain to be fully elucidated. GPCR, G‐protein coupled receptors; NMU, neuromedin U; VIP, vasoactive intestinal peptide; Ach, acetylcholine; TSLP, thymic stromal lymphopoietin; CystLT, cysteinyl leukotriene. Source: Created in BioRender. Jakob, M. (2026) https://BioRender.com/dsd4yhj
